Candidate Homo sapiens genes, from OCR of the figure and alias matching: FXYD7, SRC, EGFR

Caption: Electrical activity of neurons results in the release of large amounts of K+ by these cells into extracellular space. As the neuronal Na+/K+ ATPase (NKA) is already saturated for extracellular K+, a substantial fraction of the excess extracellular K+ is taken up by low affinity astrocytic NKA/FXYD7. NKA action hydrolyzes ATP to ADP and thus stimulates adenylate kinase (AK) to produce AMP. AMP allosterically activates glycogen phosphorylase (GP) and glycogen degradation. AMP also stimulates AMP-activated protein kinase (AMPK), which phosphorylates glycogen synthase (GS) thereby inhibiting glycogen synthesis, which favors net glycogenolysis. K+ uptake by NKA is accompanied by Na+ extrusion. Thus, intracellular Na+ is necessary for NKA activity. Availability of Na+ inside astrocytes is supported by extracellular Na+ level sensitive Na+ channel (Nax, top left), sodium bicarbonate cotransporter (NBC, top middle) and Na+/K+/2Cl− cotransporter plus anion exchanger (NKCC/AE, top right). Note that the NKCC/AE is the most efficient system for extracellular K+ clearance, as indicated by the net ion transport underlying the hydrolysis of 1 ATP to AMP plus 2 inorganic phosphates. Bicarbonate anion (HCO3−) is taken up because of the concerted action of NBC and possibly NKCC plus AE. HCO3− activates soluble adenylate cyclase (sAC) and downstream cyclic AMP (cAMP) production and cAMP-dependent protein kinase A (PKA) activation. PKA has several target proteins including glycogen phosphorylase kinase (PhK), which phosphorylates GP resulting in further glycogen degradation. Note that AMP is still being produced by the conversion of cAMP to AMP by the PKA-stimulated phosphodiesterase IV (PDEIV). PKA phoshorylates L-type Ca2+ channels (LCC) and perhaps Na+/Ca2+ exchanger (NCX) and NKCC leading to increase in Ca2+ influx. Cytosolic Ca2+ can also be liberated from intracellular stores through activation of inositol trisphosphate receptor (IP3R), which is part of the NKA signalosome. Ca2+ allosterically stimulates PhK, GP phosphorylation and glycogenolysis. NKA can be inhibited via phosphorylation by PKA and Ca2+-activated protein kinase C (PKC), resulting in the stimulation of NKA-bound Src kinase. PKA directly phosphorylates Src, which initiates through an extracellular growth factor receptor (EGFR) the extracellular-signal regulated kinase (ERK) cascade. ERK phosphorylation inhibits glycogen synthase kinase 3 (GSK3) resulting in glycogen resynthesis. The same effect on GSK3 can be produced by the phosphatidylinositide 3-kinase/protein kinase B (PI3K/PKB) pathway. Finally, active Src in turn inhibits PKA and thus represents a primary candidate for terminating the K+-induced glycogenolytic effect.
Paper: Regulatory mechanisms for glycogenolysis and K+ uptake in brain astrocytes. Mauro DiNuzzo, et al. Neurochem Int. ;63(5):458-464. PMC4082998, F1
Pathway figure: Regulatory mechanisms for glycogenolysis and K+ uptake in brain astrocytes
